2 1-acyl-sn-glycero-3-phospho-(1'-sn-glycerol) = 1-acyl-sn-glycero-3-phospho-(3'-acyl-sn-1'-glycerol) + sn-glycero-3-phospho-(1'-sn-glycerol)
Rhea reaction RHEA:77619

Left side:
- 2 x 1-acyl-sn-glycero-3-phospho-(1'-sn-glycerol) [1-acyl-sn-glycero-3-phospho-(1'-sn-glycerol)(1−)]: CHEBI:64840; formula C7H13O9PR, charge -1; SMILES *C(=O)OC[C@@H](O)COP(=O)([O-])OC[C@@H](O)CO
Right side:
- 1-acyl-sn-glycero-3-phospho-(3'-acyl-sn-1'-glycerol) [(R,S)-2,2'-lysobisphophatidate(1−)]: CHEBI:232628; formula C8H12O10PR2, charge -1; SMILES [1*]C(=O)OC[C@H](O)COP(=O)([O-])OC[C@H](O)COC([2*])=O
- sn-glycero-3-phospho-(1'-sn-glycerol) [sn-glycero-3-phospho-(1'-sn-glycerol)(1−)]: CHEBI:64717; formula C6H14O8P, charge -1; SMILES O=P([O-])(OC[C@H](O)CO)OC[C@@H](O)CO
Reaction SMILES (left to right): *C(=O)OC[C@@H](O)COP(=O)([O-])OC[C@@H](O)CO.*C(=O)OC[C@@H](O)COP(=O)([O-])OC[C@@H](O)CO>>[1*]C(=O)OC[C@H](O)COP(=O)([O-])OC[C@H](O)COC([2*])=O.O=P([O-])(OC[C@H](O)CO)OC[C@@H](O)CO
Status: approved, chemically balanced.
Gene Ontology function: GO:0160121 bis(monoacylglycero)phosphate synthase activity
Comment: the glycerol backbone of PG (the stereochemistry of cellular PG is sn-glycero-3-phosphoryl-1’-glycerol), 2 molecules of LPG can transfer the acyl group between each other generating R,S-BMP and sn-glycero-3-phospho-(1'-sn-glycerol) as products.
General form of 4 reaction(s):
- 2 1-(9Z-octadecenoyl)-sn-glycero-3-phospho-(1'-sn-glycerol) = 1-(9Z-octadecenoyl)-sn-glycero-3-phospho-(3'-(9Z-octadecenoyl)-1'-sn-glycerol) + sn-glycero-3-phospho-(1'-sn-glycerol) (RHEA:77599)
- 2 1-octadecanoyl-sn-glycero-3-phospho-(1'-sn-glycerol) = 1-octadecanoyl-sn-glycero-3-phospho-(3'-octadecanoyl-1'-sn-glycerol) + sn-glycero-3-phospho-(1'-sn-glycerol) (RHEA:77603)
- 2 1-hexadecanoyl-sn-glycero-3-phospho-(1'-sn-glycerol) = 1-hexadecanoyl-sn-glycero-3-phospho-(3'-hexadecanoyl-1'-sn-glycerol) + sn-glycero-3-phospho-(1'-sn-glycerol) (RHEA:77607)
- 2 1-tetradecanoyl-sn-glycero-3-phospho-(1'-sn-glycerol) = 1-tetradecanoyl-sn-glycero-3-phospho-(3'-tetradecanoyl-1'-sn-glycerol) + sn-glycero-3-phospho-(1'-sn-glycerol) (RHEA:77611)

Enzymes curated in Swiss-Prot (5 proteins, 5 organisms):
- Homo sapiens (Human): CLN5, Bis(monoacylglycero)phosphate synthase CLN5 (O75503; physiological direction left-to-right; experimental; PMID:37708259)
- Bos taurus (Bovine): CLN5, Bis(monoacylglycero)phosphate synthase CLN5 (Q1ZYR0; physiological direction left-to-right; by similarity)
- Canis lupus familiaris (Dog) (Canis familiaris): CLN5, Bis(monoacylglycero)phosphate synthase CLN5 (Q5JZQ9; physiological direction left-to-right; by similarity)
- Mus musculus (Mouse): Cln5, Bis(monoacylglycero)phosphate synthase CLN5 (Q3UMW8; physiological direction left-to-right; by similarity)
- Ovis aries (Sheep): CLN5, Bis(monoacylglycero)phosphate synthase CLN5 (A2TJ54; physiological direction left-to-right; by similarity)

Literature: PMID:37708259
